CDP-diacylglycerol--serine O-phosphatidyltransferase 1 (CDP-diacylglycerol--serine O-phosphatidyltransferase, PSS1, UniProt F4HXY7)

Organism: Arabidopsis thaliana
EC: 2.7.8.8

Reactions catalysed:
CDP-DG(16:0/16:0) + L-Serine => Hydrogen Ion + Cytidine monophosphate + PS(16:0/16:0)

Function:
CDP-diacylglycerol--serine O-phosphatidyltransferase is an enzyme localized to the endoplasmic reticulum membrane that catalyzes a reaction in phosphatidylethanolamine biosynthesis whereby a phosphatidylserine is synthesized from L-serine and a CDP-diacylglycerol.